Organism: Homo sapiens

Receptors in cell-cell communication lists:
1. ASGR1 (Asialoglycoprotein receptor 1): listed by Baccin 2019 (via LIANA), CellPhoneDB (via LIANA), CellTalkDB, ConnectomeDB2025, EMBRACE (via LIANA), LIANA consensus, LRdb, NicheNet v1, NicheNet v2, OmniPath ligrecextra, Ramilowski 2015, connectomeDB2020, iTALK; secreted ligand; literature supported; predicted; PMID 12477859
2. LRP2 (Low-density lipoprotein receptor-related protein 2): listed by Baccin 2019 (via LIANA), CellTalkDB, ConnectomeDB2025, EMBRACE (via LIANA), LIANA consensus, LRdb, NicheNet v1, NicheNet v2, OmniPath ligrecextra, Qiao 2014, Ramilowski 2015, connectomeDB2020, iTALK; secreted ligand; inferred from the human pair; literature supported; predicted; PMID 11029276, 9492085, 16713569
3. TPO (Thyroid peroxidase): listed by CellTalkDB, LIANA consensus, NicheNet v2; PMID 28153798

Ligand: TG
Protein name: Thyroglobulin